Caption: The apoptosis pathway model proposed for Haemonchus contortus. Hc-EGL-1, -CED-9, -CED-4, and -CED-3 form the canonical pathway. EGL-1 antagonises CED-9 to release CED-4, which then activates CED-3 to execute apoptosis. Additional regulators, including Hc-DRE-1 and -PUF-8, are also present; Hc-DRE-1 can substitute for Hc-EGL-1 by binding to Hc-CED-9 to activate apoptosis, and Hc-PUF-8 modulates apoptosis by suppressing the translation of Hc-CED-9 or -CED-3. Created in BioRender. Taki, A. (2026) https://BioRender.com/mced35g
Paper: Genome-wide reconstruction of the intrinsic apoptosis pathway in Haemonchus contortus. Yanxiang Shen, et al. BMC Genomics. 2026;27(NA). PMC12983753, F4
Pathway figure: Apoptosis pathway model proposed for Haemonchus contortus
